Organism: Pseudomonas aeruginosa PAO1
Source: PAMDB

Proteins:
Aliphatic sulfonates import ATP-binding protein SsuB (ssuB, PA3442)

Metabolites:
Adenosine diphosphate; Oxygen; Phosphate; Carbon dioxide; Oxoglutaric acid; Water; Sulfite; Taurine; Succinic acid; Hydrogen Ion; Adenosine triphosphate

Pathway: Taurine Metabolism